BioModels MODEL1112100000: Jönsson2005_WUSCHELexpression_ShootApicalMeristem (part 24 of 29)

Publication: PMID 15961462

This is a Systems Biology Markup Language (SBML) file, generated by MathSBML 2.5.13 (4 May 2006) 13-May-2006 20:05:11.205513. SBML is a form of XML, and most XML files will not display properly in an internet browser. To view the contents of an XML file use the "Page Source" or equivalent button on you browser.

3302. Diffusion of A from Cell 196 to Cell 214: Brusselator Variable A in Cell 196 [Cell 196] => Brusselator Variable A in Cell 214 [Cell 214]
   rate = (A_196 + (-1) * A_214) * Da
3303. Diffusion of A from Cell 197 to Cell 201: Brusselator Variable A in Cell 197 [Cell 197] => Brusselator Variable A in Cell 201 [Cell 201]
   rate = (A_197 + (-1) * A_201) * Da
3304. Diffusion of A from Cell 197 to Cell 208: Brusselator Variable A in Cell 197 [Cell 197] => Brusselator Variable A in Cell 208 [Cell 208]
   rate = (A_197 + (-1) * A_208) * Da
3305. Diffusion of A from Cell 197 to Cell 209: Brusselator Variable A in Cell 197 [Cell 197] => Brusselator Variable A in Cell 209 [Cell 209]
   rate = (A_197 + (-1) * A_209) * Da
3306. Diffusion of A from Cell 198 to Cell 215: Brusselator Variable A in Cell 198 [Cell 198] => Brusselator Variable A in Cell 215 [Cell 215]
   rate = (A_198 + (-1) * A_215) * Da
3307. Diffusion of A from Cell 198 to Cell 218: Brusselator Variable A in Cell 198 [Cell 198] => Brusselator Variable A in Cell 218 [Cell 218]
   rate = (A_198 + (-1) * A_218) * Da
3308. Diffusion of A from Cell 199 to Cell 207: Brusselator Variable A in Cell 199 [Cell 199] => Brusselator Variable A in Cell 207 [Cell 207]
   rate = (A_199 + (-1) * A_207) * Da
3309. Diffusion of A from Cell 199 to Cell 212: Brusselator Variable A in Cell 199 [Cell 199] => Brusselator Variable A in Cell 212 [Cell 212]
   rate = (A_199 + (-1) * A_212) * Da
3310. Diffusion of A from Cell 199 to Cell 222: Brusselator Variable A in Cell 199 [Cell 199] => Brusselator Variable A in Cell 222 [Cell 222]
   rate = (A_199 + (-1) * A_222) * Da
3311. Diffusion of A from Cell 200 to Cell 211: Brusselator Variable A in Cell 200 [Cell 200] => Brusselator Variable A in Cell 211 [Cell 211]
   rate = (A_200 + (-1) * A_211) * Da
3312. Diffusion of A from Cell 201 to Cell 209: Brusselator Variable A in Cell 201 [Cell 201] => Brusselator Variable A in Cell 209 [Cell 209]
   rate = (A_201 + (-1) * A_209) * Da
3313. Diffusion of A from Cell 201 to Cell 218: Brusselator Variable A in Cell 201 [Cell 201] => Brusselator Variable A in Cell 218 [Cell 218]
   rate = (A_201 + (-1) * A_218) * Da
3314. Diffusion of A from Cell 201 to Cell 220: Brusselator Variable A in Cell 201 [Cell 201] => Brusselator Variable A in Cell 220 [Cell 220]
   rate = (A_201 + (-1) * A_220) * Da
3315. Diffusion of A from Cell 202 to Cell 205: Brusselator Variable A in Cell 202 [Cell 202] => Brusselator Variable A in Cell 205 [Cell 205]
   rate = (A_202 + (-1) * A_205) * Da
3316. Diffusion of A from Cell 202 to Cell 210: Brusselator Variable A in Cell 202 [Cell 202] => Brusselator Variable A in Cell 210 [Cell 210]
   rate = (A_202 + (-1) * A_210) * Da
3317. Diffusion of A from Cell 202 to Cell 213: Brusselator Variable A in Cell 202 [Cell 202] => Brusselator Variable A in Cell 213 [Cell 213]
   rate = (A_202 + (-1) * A_213) * Da
3318. Diffusion of A from Cell 203 to Cell 208: Brusselator Variable A in Cell 203 [Cell 203] => Brusselator Variable A in Cell 208 [Cell 208]
   rate = (A_203 + (-1) * A_208) * Da
3319. Diffusion of A from Cell 203 to Cell 219: Brusselator Variable A in Cell 203 [Cell 203] => Brusselator Variable A in Cell 219 [Cell 219]
   rate = (A_203 + (-1) * A_219) * Da
3320. Diffusion of A from Cell 204 to Cell 206: Brusselator Variable A in Cell 204 [Cell 204] => Brusselator Variable A in Cell 206 [Cell 206]
   rate = (A_204 + (-1) * A_206) * Da
3321. Diffusion of A from Cell 204 to Cell 214: Brusselator Variable A in Cell 204 [Cell 204] => Brusselator Variable A in Cell 214 [Cell 214]
   rate = (A_204 + (-1) * A_214) * Da
3322. Diffusion of A from Cell 204 to Cell 217: Brusselator Variable A in Cell 204 [Cell 204] => Brusselator Variable A in Cell 217 [Cell 217]
   rate = (A_204 + (-1) * A_217) * Da
3323. Diffusion of A from Cell 205 to Cell 210: Brusselator Variable A in Cell 205 [Cell 205] => Brusselator Variable A in Cell 210 [Cell 210]
   rate = (A_205 + (-1) * A_210) * Da
3324. Diffusion of A from Cell 205 to Cell 216: Brusselator Variable A in Cell 205 [Cell 205] => Brusselator Variable A in Cell 216 [Cell 216]
   rate = (A_205 + (-1) * A_216) * Da
3325. Diffusion of A from Cell 205 to Cell 225: Brusselator Variable A in Cell 205 [Cell 205] => Brusselator Variable A in Cell 225 [Cell 225]
   rate = (A_205 + (-1) * A_225) * Da
3326. Diffusion of A from Cell 206 to Cell 216: Brusselator Variable A in Cell 206 [Cell 206] => Brusselator Variable A in Cell 216 [Cell 216]
   rate = (A_206 + (-1) * A_216) * Da
3327. Diffusion of A from Cell 206 to Cell 217: Brusselator Variable A in Cell 206 [Cell 206] => Brusselator Variable A in Cell 217 [Cell 217]
   rate = (A_206 + (-1) * A_217) * Da
3328. Diffusion of A from Cell 206 to Cell 221: Brusselator Variable A in Cell 206 [Cell 206] => Brusselator Variable A in Cell 221 [Cell 221]
   rate = (A_206 + (-1) * A_221) * Da
3329. Diffusion of A from Cell 207 to Cell 212: Brusselator Variable A in Cell 207 [Cell 207] => Brusselator Variable A in Cell 212 [Cell 212]
   rate = (A_207 + (-1) * A_212) * Da
3330. Diffusion of A from Cell 207 to Cell 215: Brusselator Variable A in Cell 207 [Cell 207] => Brusselator Variable A in Cell 215 [Cell 215]
   rate = (A_207 + (-1) * A_215) * Da
3331. Diffusion of A from Cell 208 to Cell 209: Brusselator Variable A in Cell 208 [Cell 208] => Brusselator Variable A in Cell 209 [Cell 209]
   rate = (A_208 + (-1) * A_209) * Da
3332. Diffusion of A from Cell 208 to Cell 219: Brusselator Variable A in Cell 208 [Cell 208] => Brusselator Variable A in Cell 219 [Cell 219]
   rate = (A_208 + (-1) * A_219) * Da
3333. Diffusion of A from Cell 208 to Cell 226: Brusselator Variable A in Cell 208 [Cell 208] => Brusselator Variable A in Cell 226 [Cell 226]
   rate = (A_208 + (-1) * A_226) * Da
3334. Diffusion of A from Cell 209 to Cell 220: Brusselator Variable A in Cell 209 [Cell 209] => Brusselator Variable A in Cell 220 [Cell 220]
   rate = (A_209 + (-1) * A_220) * Da
3335. Diffusion of A from Cell 209 to Cell 226: Brusselator Variable A in Cell 209 [Cell 209] => Brusselator Variable A in Cell 226 [Cell 226]
   rate = (A_209 + (-1) * A_226) * Da
3336. Diffusion of A from Cell 209 to Cell 227: Brusselator Variable A in Cell 209 [Cell 209] => Brusselator Variable A in Cell 227 [Cell 227]
   rate = (A_209 + (-1) * A_227) * Da
3337. Diffusion of A from Cell 210 to Cell 213: Brusselator Variable A in Cell 210 [Cell 210] => Brusselator Variable A in Cell 213 [Cell 213]
   rate = (A_210 + (-1) * A_213) * Da
3338. Diffusion of A from Cell 210 to Cell 224: Brusselator Variable A in Cell 210 [Cell 210] => Brusselator Variable A in Cell 224 [Cell 224]
   rate = (A_210 + (-1) * A_224) * Da
3339. Diffusion of A from Cell 210 to Cell 225: Brusselator Variable A in Cell 210 [Cell 210] => Brusselator Variable A in Cell 225 [Cell 225]
   rate = (A_210 + (-1) * A_225) * Da
3340. Diffusion of A from Cell 211 to Cell 214: Brusselator Variable A in Cell 211 [Cell 211] => Brusselator Variable A in Cell 214 [Cell 214]
   rate = (A_211 + (-1) * A_214) * Da
3341. Diffusion of A from Cell 212 to Cell 215: Brusselator Variable A in Cell 212 [Cell 212] => Brusselator Variable A in Cell 215 [Cell 215]
   rate = (A_212 + (-1) * A_215) * Da
3342. Diffusion of A from Cell 212 to Cell 222: Brusselator Variable A in Cell 212 [Cell 212] => Brusselator Variable A in Cell 222 [Cell 222]
   rate = (A_212 + (-1) * A_222) * Da
3343. Diffusion of A from Cell 212 to Cell 223: Brusselator Variable A in Cell 212 [Cell 212] => Brusselator Variable A in Cell 223 [Cell 223]
   rate = (A_212 + (-1) * A_223) * Da
3344. Diffusion of A from Cell 212 to Cell 230: Brusselator Variable A in Cell 212 [Cell 212] => Brusselator Variable A in Cell 230 [Cell 230]
   rate = (A_212 + (-1) * A_230) * Da
3345. Diffusion of A from Cell 213 to Cell 222: Brusselator Variable A in Cell 213 [Cell 213] => Brusselator Variable A in Cell 222 [Cell 222]
   rate = (A_213 + (-1) * A_222) * Da
3346. Diffusion of A from Cell 213 to Cell 224: Brusselator Variable A in Cell 213 [Cell 213] => Brusselator Variable A in Cell 224 [Cell 224]
   rate = (A_213 + (-1) * A_224) * Da
3347. Diffusion of A from Cell 214 to Cell 217: Brusselator Variable A in Cell 214 [Cell 214] => Brusselator Variable A in Cell 217 [Cell 217]
   rate = (A_214 + (-1) * A_217) * Da
3348. Diffusion of A from Cell 215 to Cell 218: Brusselator Variable A in Cell 215 [Cell 215] => Brusselator Variable A in Cell 218 [Cell 218]
   rate = (A_215 + (-1) * A_218) * Da
3349. Diffusion of A from Cell 215 to Cell 228: Brusselator Variable A in Cell 215 [Cell 215] => Brusselator Variable A in Cell 228 [Cell 228]
   rate = (A_215 + (-1) * A_228) * Da
3350. Diffusion of A from Cell 215 to Cell 230: Brusselator Variable A in Cell 215 [Cell 215] => Brusselator Variable A in Cell 230 [Cell 230]
   rate = (A_215 + (-1) * A_230) * Da
3351. Diffusion of A from Cell 215 to Cell 232: Brusselator Variable A in Cell 215 [Cell 215] => Brusselator Variable A in Cell 232 [Cell 232]
   rate = (A_215 + (-1) * A_232) * Da
3352. Diffusion of A from Cell 215 to Cell 233: Brusselator Variable A in Cell 215 [Cell 215] => Brusselator Variable A in Cell 233 [Cell 233]
   rate = (A_215 + (-1) * A_233) * Da
3353. Diffusion of A from Cell 215 to Cell 235: Brusselator Variable A in Cell 215 [Cell 215] => Brusselator Variable A in Cell 235 [Cell 235]
   rate = (A_215 + (-1) * A_235) * Da
3354. Diffusion of A from Cell 216 to Cell 221: Brusselator Variable A in Cell 216 [Cell 216] => Brusselator Variable A in Cell 221 [Cell 221]
   rate = (A_216 + (-1) * A_221) * Da
3355. Diffusion of A from Cell 216 to Cell 225: Brusselator Variable A in Cell 216 [Cell 216] => Brusselator Variable A in Cell 225 [Cell 225]
   rate = (A_216 + (-1) * A_225) * Da
3356. Diffusion of A from Cell 216 to Cell 234: Brusselator Variable A in Cell 216 [Cell 216] => Brusselator Variable A in Cell 234 [Cell 234]
   rate = (A_216 + (-1) * A_234) * Da
3357. Diffusion of A from Cell 217 to Cell 221: Brusselator Variable A in Cell 217 [Cell 217] => Brusselator Variable A in Cell 221 [Cell 221]
   rate = (A_217 + (-1) * A_221) * Da
3358. Diffusion of A from Cell 218 to Cell 220: Brusselator Variable A in Cell 218 [Cell 218] => Brusselator Variable A in Cell 220 [Cell 220]
   rate = (A_218 + (-1) * A_220) * Da
3359. Diffusion of A from Cell 218 to Cell 228: Brusselator Variable A in Cell 218 [Cell 218] => Brusselator Variable A in Cell 228 [Cell 228]
   rate = (A_218 + (-1) * A_228) * Da
3360. Diffusion of A from Cell 218 to Cell 229: Brusselator Variable A in Cell 218 [Cell 218] => Brusselator Variable A in Cell 229 [Cell 229]
   rate = (A_218 + (-1) * A_229) * Da
3361. Diffusion of A from Cell 219 to Cell 226: Brusselator Variable A in Cell 219 [Cell 219] => Brusselator Variable A in Cell 226 [Cell 226]
   rate = (A_219 + (-1) * A_226) * Da
3362. Diffusion of A from Cell 219 to Cell 237: Brusselator Variable A in Cell 219 [Cell 219] => Brusselator Variable A in Cell 237 [Cell 237]
   rate = (A_219 + (-1) * A_237) * Da
3363. Diffusion of A from Cell 220 to Cell 227: Brusselator Variable A in Cell 220 [Cell 220] => Brusselator Variable A in Cell 227 [Cell 227]
   rate = (A_220 + (-1) * A_227) * Da
3364. Diffusion of A from Cell 220 to Cell 229: Brusselator Variable A in Cell 220 [Cell 220] => Brusselator Variable A in Cell 229 [Cell 229]
   rate = (A_220 + (-1) * A_229) * Da
3365. Diffusion of A from Cell 222 to Cell 223: Brusselator Variable A in Cell 222 [Cell 222] => Brusselator Variable A in Cell 223 [Cell 223]
   rate = (A_222 + (-1) * A_223) * Da
3366. Diffusion of A from Cell 222 to Cell 224: Brusselator Variable A in Cell 222 [Cell 222] => Brusselator Variable A in Cell 224 [Cell 224]
   rate = (A_222 + (-1) * A_224) * Da
3367. Diffusion of A from Cell 222 to Cell 231: Brusselator Variable A in Cell 222 [Cell 222] => Brusselator Variable A in Cell 231 [Cell 231]
   rate = (A_222 + (-1) * A_231) * Da
3368. Diffusion of A from Cell 223 to Cell 230: Brusselator Variable A in Cell 223 [Cell 223] => Brusselator Variable A in Cell 230 [Cell 230]
   rate = (A_223 + (-1) * A_230) * Da
3369. Diffusion of A from Cell 223 to Cell 231: Brusselator Variable A in Cell 223 [Cell 223] => Brusselator Variable A in Cell 231 [Cell 231]
   rate = (A_223 + (-1) * A_231) * Da
3370. Diffusion of A from Cell 223 to Cell 236: Brusselator Variable A in Cell 223 [Cell 223] => Brusselator Variable A in Cell 236 [Cell 236]
   rate = (A_223 + (-1) * A_236) * Da
3371. Diffusion of A from Cell 223 to Cell 238: Brusselator Variable A in Cell 223 [Cell 223] => Brusselator Variable A in Cell 238 [Cell 238]
   rate = (A_223 + (-1) * A_238) * Da
3372. Diffusion of A from Cell 224 to Cell 225: Brusselator Variable A in Cell 224 [Cell 224] => Brusselator Variable A in Cell 225 [Cell 225]
   rate = (A_224 + (-1) * A_225) * Da
3373. Diffusion of A from Cell 224 to Cell 231: Brusselator Variable A in Cell 224 [Cell 224] => Brusselator Variable A in Cell 231 [Cell 231]
   rate = (A_224 + (-1) * A_231) * Da
3374. Diffusion of A from Cell 225 to Cell 231: Brusselator Variable A in Cell 225 [Cell 225] => Brusselator Variable A in Cell 231 [Cell 231]
   rate = (A_225 + (-1) * A_231) * Da
3375. Diffusion of A from Cell 225 to Cell 234: Brusselator Variable A in Cell 225 [Cell 225] => Brusselator Variable A in Cell 234 [Cell 234]
   rate = (A_225 + (-1) * A_234) * Da
3376. Diffusion of A from Cell 226 to Cell 227: Brusselator Variable A in Cell 226 [Cell 226] => Brusselator Variable A in Cell 227 [Cell 227]
   rate = (A_226 + (-1) * A_227) * Da
3377. Diffusion of A from Cell 226 to Cell 237: Brusselator Variable A in Cell 226 [Cell 226] => Brusselator Variable A in Cell 237 [Cell 237]
   rate = (A_226 + (-1) * A_237) * Da
3378. Diffusion of A from Cell 226 to Cell 239: Brusselator Variable A in Cell 226 [Cell 226] => Brusselator Variable A in Cell 239 [Cell 239]
   rate = (A_226 + (-1) * A_239) * Da
3379. Diffusion of A from Cell 227 to Cell 229: Brusselator Variable A in Cell 227 [Cell 227] => Brusselator Variable A in Cell 229 [Cell 229]
   rate = (A_227 + (-1) * A_229) * Da
3380. Diffusion of A from Cell 227 to Cell 239: Brusselator Variable A in Cell 227 [Cell 227] => Brusselator Variable A in Cell 239 [Cell 239]
   rate = (A_227 + (-1) * A_239) * Da
3381. Diffusion of A from Cell 228 to Cell 229: Brusselator Variable A in Cell 228 [Cell 228] => Brusselator Variable A in Cell 229 [Cell 229]
   rate = (A_228 + (-1) * A_229) * Da
3382. Diffusion of A from Cell 228 to Cell 235: Brusselator Variable A in Cell 228 [Cell 228] => Brusselator Variable A in Cell 235 [Cell 235]
   rate = (A_228 + (-1) * A_235) * Da
3383. Diffusion of A from Cell 228 to Cell 240: Brusselator Variable A in Cell 228 [Cell 228] => Brusselator Variable A in Cell 240 [Cell 240]
   rate = (A_228 + (-1) * A_240) * Da
3384. Diffusion of A from Cell 229 to Cell 239: Brusselator Variable A in Cell 229 [Cell 229] => Brusselator Variable A in Cell 239 [Cell 239]
   rate = (A_229 + (-1) * A_239) * Da
3385. Diffusion of A from Cell 229 to Cell 240: Brusselator Variable A in Cell 229 [Cell 229] => Brusselator Variable A in Cell 240 [Cell 240]
   rate = (A_229 + (-1) * A_240) * Da
3386. Diffusion of A from Cell 229 to Cell 242: Brusselator Variable A in Cell 229 [Cell 229] => Brusselator Variable A in Cell 242 [Cell 242]
   rate = (A_229 + (-1) * A_242) * Da
3387. Diffusion of A from Cell 230 to Cell 232: Brusselator Variable A in Cell 230 [Cell 230] => Brusselator Variable A in Cell 232 [Cell 232]
   rate = (A_230 + (-1) * A_232) * Da
3388. Diffusion of A from Cell 230 to Cell 236: Brusselator Variable A in Cell 230 [Cell 230] => Brusselator Variable A in Cell 236 [Cell 236]
   rate = (A_230 + (-1) * A_236) * Da
3389. Diffusion of A from Cell 230 to Cell 245: Brusselator Variable A in Cell 230 [Cell 230] => Brusselator Variable A in Cell 245 [Cell 245]
   rate = (A_230 + (-1) * A_245) * Da
3390. Diffusion of A from Cell 231 to Cell 234: Brusselator Variable A in Cell 231 [Cell 231] => Brusselator Variable A in Cell 234 [Cell 234]
   rate = (A_231 + (-1) * A_234) * Da
3391. Diffusion of A from Cell 231 to Cell 238: Brusselator Variable A in Cell 231 [Cell 231] => Brusselator Variable A in Cell 238 [Cell 238]
   rate = (A_231 + (-1) * A_238) * Da
3392. Diffusion of A from Cell 231 to Cell 244: Brusselator Variable A in Cell 231 [Cell 231] => Brusselator Variable A in Cell 244 [Cell 244]
   rate = (A_231 + (-1) * A_244) * Da
3393. Diffusion of A from Cell 232 to Cell 233: Brusselator Variable A in Cell 232 [Cell 232] => Brusselator Variable A in Cell 233 [Cell 233]
   rate = (A_232 + (-1) * A_233) * Da
3394. Diffusion of A from Cell 232 to Cell 245: Brusselator Variable A in Cell 232 [Cell 232] => Brusselator Variable A in Cell 245 [Cell 245]
   rate = (A_232 + (-1) * A_245) * Da
3395. Diffusion of A from Cell 233 to Cell 235: Brusselator Variable A in Cell 233 [Cell 233] => Brusselator Variable A in Cell 235 [Cell 235]
   rate = (A_233 + (-1) * A_235) * Da
3396. Diffusion of A from Cell 233 to Cell 241: Brusselator Variable A in Cell 233 [Cell 233] => Brusselator Variable A in Cell 241 [Cell 241]
   rate = (A_233 + (-1) * A_241) * Da
3397. Diffusion of A from Cell 233 to Cell 245: Brusselator Variable A in Cell 233 [Cell 233] => Brusselator Variable A in Cell 245 [Cell 245]
   rate = (A_233 + (-1) * A_245) * Da
3398. Diffusion of A from Cell 234 to Cell 244: Brusselator Variable A in Cell 234 [Cell 234] => Brusselator Variable A in Cell 244 [Cell 244]
   rate = (A_234 + (-1) * A_244) * Da
3399. Diffusion of A from Cell 235 to Cell 240: Brusselator Variable A in Cell 235 [Cell 235] => Brusselator Variable A in Cell 240 [Cell 240]
   rate = (A_235 + (-1) * A_240) * Da
3400. Diffusion of A from Cell 235 to Cell 241: Brusselator Variable A in Cell 235 [Cell 235] => Brusselator Variable A in Cell 241 [Cell 241]
   rate = (A_235 + (-1) * A_241) * Da
3401. Diffusion of A from Cell 235 to Cell 243: Brusselator Variable A in Cell 235 [Cell 235] => Brusselator Variable A in Cell 243 [Cell 243]
   rate = (A_235 + (-1) * A_243) * Da
3402. Diffusion of A from Cell 236 to Cell 238: Brusselator Variable A in Cell 236 [Cell 236] => Brusselator Variable A in Cell 238 [Cell 238]
   rate = (A_236 + (-1) * A_238) * Da
3403. Diffusion of A from Cell 236 to Cell 245: Brusselator Variable A in Cell 236 [Cell 236] => Brusselator Variable A in Cell 245 [Cell 245]
   rate = (A_236 + (-1) * A_245) * Da
3404. Diffusion of A from Cell 236 to Cell 248: Brusselator Variable A in Cell 236 [Cell 236] => Brusselator Variable A in Cell 248 [Cell 248]
   rate = (A_236 + (-1) * A_248) * Da
3405. Diffusion of A from Cell 237 to Cell 239: Brusselator Variable A in Cell 237 [Cell 237] => Brusselator Variable A in Cell 239 [Cell 239]
   rate = (A_237 + (-1) * A_239) * Da
3406. Diffusion of A from Cell 237 to Cell 249: Brusselator Variable A in Cell 237 [Cell 237] => Brusselator Variable A in Cell 249 [Cell 249]
   rate = (A_237 + (-1) * A_249) * Da
3407. Diffusion of A from Cell 238 to Cell 244: Brusselator Variable A in Cell 238 [Cell 238] => Brusselator Variable A in Cell 244 [Cell 244]
   rate = (A_238 + (-1) * A_244) * Da
3408. Diffusion of A from Cell 238 to Cell 246: Brusselator Variable A in Cell 238 [Cell 238] => Brusselator Variable A in Cell 246 [Cell 246]
   rate = (A_238 + (-1) * A_246) * Da
3409. Diffusion of A from Cell 238 to Cell 248: Brusselator Variable A in Cell 238 [Cell 238] => Brusselator Variable A in Cell 248 [Cell 248]
   rate = (A_238 + (-1) * A_248) * Da
3410. Diffusion of A from Cell 239 to Cell 242: Brusselator Variable A in Cell 239 [Cell 239] => Brusselator Variable A in Cell 242 [Cell 242]
   rate = (A_239 + (-1) * A_242) * Da
3411. Diffusion of A from Cell 239 to Cell 249: Brusselator Variable A in Cell 239 [Cell 239] => Brusselator Variable A in Cell 249 [Cell 249]
   rate = (A_239 + (-1) * A_249) * Da
3412. Diffusion of A from Cell 239 to Cell 250: Brusselator Variable A in Cell 239 [Cell 239] => Brusselator Variable A in Cell 250 [Cell 250]
   rate = (A_239 + (-1) * A_250) * Da
3413. Diffusion of A from Cell 240 to Cell 242: Brusselator Variable A in Cell 240 [Cell 240] => Brusselator Variable A in Cell 242 [Cell 242]
   rate = (A_240 + (-1) * A_242) * Da
3414. Diffusion of A from Cell 240 to Cell 243: Brusselator Variable A in Cell 240 [Cell 240] => Brusselator Variable A in Cell 243 [Cell 243]
   rate = (A_240 + (-1) * A_243) * Da
3415. Diffusion of A from Cell 240 to Cell 247: Brusselator Variable A in Cell 240 [Cell 240] => Brusselator Variable A in Cell 247 [Cell 247]
   rate = (A_240 + (-1) * A_247) * Da
3416. Diffusion of A from Cell 241 to Cell 243: Brusselator Variable A in Cell 241 [Cell 241] => Brusselator Variable A in Cell 243 [Cell 243]
   rate = (A_241 + (-1) * A_243) * Da
3417. Diffusion of A from Cell 241 to Cell 245: Brusselator Variable A in Cell 241 [Cell 241] => Brusselator Variable A in Cell 245 [Cell 245]
   rate = (A_241 + (-1) * A_245) * Da
3418. Diffusion of A from Cell 241 to Cell 247: Brusselator Variable A in Cell 241 [Cell 241] => Brusselator Variable A in Cell 247 [Cell 247]
   rate = (A_241 + (-1) * A_247) * Da
3419. Diffusion of A from Cell 241 to Cell 251: Brusselator Variable A in Cell 241 [Cell 241] => Brusselator Variable A in Cell 251 [Cell 251]
   rate = (A_241 + (-1) * A_251) * Da
3420. Diffusion of A from Cell 241 to Cell 253: Brusselator Variable A in Cell 241 [Cell 241] => Brusselator Variable A in Cell 253 [Cell 253]
   rate = (A_241 + (-1) * A_253) * Da
3421. Diffusion of A from Cell 242 to Cell 247: Brusselator Variable A in Cell 242 [Cell 242] => Brusselator Variable A in Cell 247 [Cell 247]
   rate = (A_242 + (-1) * A_247) * Da
3422. Diffusion of A from Cell 242 to Cell 250: Brusselator Variable A in Cell 242 [Cell 242] => Brusselator Variable A in Cell 250 [Cell 250]
   rate = (A_242 + (-1) * A_250) * Da
3423. Diffusion of A from Cell 242 to Cell 252: Brusselator Variable A in Cell 242 [Cell 242] => Brusselator Variable A in Cell 252 [Cell 252]
   rate = (A_242 + (-1) * A_252) * Da
3424. Diffusion of A from Cell 243 to Cell 247: Brusselator Variable A in Cell 243 [Cell 243] => Brusselator Variable A in Cell 247 [Cell 247]
   rate = (A_243 + (-1) * A_247) * Da
3425. Diffusion of A from Cell 244 to Cell 246: Brusselator Variable A in Cell 244 [Cell 244] => Brusselator Variable A in Cell 246 [Cell 246]
   rate = (A_244 + (-1) * A_246) * Da
3426. Diffusion of A from Cell 245 to Cell 248: Brusselator Variable A in Cell 245 [Cell 245] => Brusselator Variable A in Cell 248 [Cell 248]
   rate = (A_245 + (-1) * A_248) * Da
3427. Diffusion of A from Cell 245 to Cell 251: Brusselator Variable A in Cell 245 [Cell 245] => Brusselator Variable A in Cell 251 [Cell 251]
   rate = (A_245 + (-1) * A_251) * Da
3428. Diffusion of A from Cell 246 to Cell 248: Brusselator Variable A in Cell 246 [Cell 246] => Brusselator Variable A in Cell 248 [Cell 248]
   rate = (A_246 + (-1) * A_248) * Da
3429. Diffusion of A from Cell 247 to Cell 252: Brusselator Variable A in Cell 247 [Cell 247] => Brusselator Variable A in Cell 252 [Cell 252]
   rate = (A_247 + (-1) * A_252) * Da
3430. Diffusion of A from Cell 247 to Cell 253: Brusselator Variable A in Cell 247 [Cell 247] => Brusselator Variable A in Cell 253 [Cell 253]
   rate = (A_247 + (-1) * A_253) * Da
3431. Diffusion of A from Cell 249 to Cell 250: Brusselator Variable A in Cell 249 [Cell 249] => Brusselator Variable A in Cell 250 [Cell 250]
   rate = (A_249 + (-1) * A_250) * Da
3432. Diffusion of A from Cell 250 to Cell 252: Brusselator Variable A in Cell 250 [Cell 250] => Brusselator Variable A in Cell 252 [Cell 252]
   rate = (A_250 + (-1) * A_252) * Da
3433. Diffusion of A from Cell 251 to Cell 253: Brusselator Variable A in Cell 251 [Cell 251] => Brusselator Variable A in Cell 253 [Cell 253]
   rate = (A_251 + (-1) * A_253) * Da
3434. Diffusion of A from Cell 252 to Cell 253: Brusselator Variable A in Cell 252 [Cell 252] => Brusselator Variable A in Cell 253 [Cell 253]
   rate = (A_252 + (-1) * A_253) * Da
3435. Diffusion of B from Cell 1 to Cell 2: Brusselator Variable B in Cell 1 [Cell 1] => Brusselator Variable B in Cell 2 [Cell 2]
   rate = (B_1 + (-1) * B_2) * Db
3436. Diffusion of B from Cell 1 to Cell 3: Brusselator Variable B in Cell 1 [Cell 1] => Brusselator Variable B in Cell 3 [Cell 3]
   rate = (B_1 + (-1) * B_3) * Db
3437. Diffusion of B from Cell 1 to Cell 8: Brusselator Variable B in Cell 1 [Cell 1] => Brusselator Variable B in Cell 8 [Cell 8]
   rate = (B_1 + (-1) * B_8) * Db
3438. Diffusion of B from Cell 2 to Cell 4: Brusselator Variable B in Cell 2 [Cell 2] => Brusselator Variable B in Cell 4 [Cell 4]
   rate = (B_2 + (-1) * B_4) * Db
3439. Diffusion of B from Cell 2 to Cell 5: Brusselator Variable B in Cell 2 [Cell 2] => Brusselator Variable B in Cell 5 [Cell 5]
   rate = (B_2 + (-1) * B_5) * Db
3440. Diffusion of B from Cell 2 to Cell 8: Brusselator Variable B in Cell 2 [Cell 2] => Brusselator Variable B in Cell 8 [Cell 8]
   rate = (B_2 + (-1) * B_8) * Db
3441. Diffusion of B from Cell 3 to Cell 6: Brusselator Variable B in Cell 3 [Cell 3] => Brusselator Variable B in Cell 6 [Cell 6]
   rate = (B_3 + (-1) * B_6) * Db
3442. Diffusion of B from Cell 3 to Cell 7: Brusselator Variable B in Cell 3 [Cell 3] => Brusselator Variable B in Cell 7 [Cell 7]
   rate = (B_3 + (-1) * B_7) * Db
3443. Diffusion of B from Cell 3 to Cell 8: Brusselator Variable B in Cell 3 [Cell 3] => Brusselator Variable B in Cell 8 [Cell 8]
   rate = (B_3 + (-1) * B_8) * Db
3444. Diffusion of B from Cell 4 to Cell 5: Brusselator Variable B in Cell 4 [Cell 4] => Brusselator Variable B in Cell 5 [Cell 5]
   rate = (B_4 + (-1) * B_5) * Db
3445. Diffusion of B from Cell 4 to Cell 9: Brusselator Variable B in Cell 4 [Cell 4] => Brusselator Variable B in Cell 9 [Cell 9]
   rate = (B_4 + (-1) * B_9) * Db
3446. Diffusion of B from Cell 4 to Cell 10: Brusselator Variable B in Cell 4 [Cell 4] => Brusselator Variable B in Cell 10 [Cell 10]
   rate = (B_4 + (-1) * B_10) * Db
3447. Diffusion of B from Cell 5 to Cell 8: Brusselator Variable B in Cell 5 [Cell 5] => Brusselator Variable B in Cell 8 [Cell 8]
   rate = (B_5 + (-1) * B_8) * Db
3448. Diffusion of B from Cell 5 to Cell 9: Brusselator Variable B in Cell 5 [Cell 5] => Brusselator Variable B in Cell 9 [Cell 9]
   rate = (B_5 + (-1) * B_9) * Db
3449. Diffusion of B from Cell 5 to Cell 14: Brusselator Variable B in Cell 5 [Cell 5] => Brusselator Variable B in Cell 14 [Cell 14]
   rate = (B_5 + (-1) * B_14) * Db
3450. Diffusion of B from Cell 6 to Cell 7: Brusselator Variable B in Cell 6 [Cell 6] => Brusselator Variable B in Cell 7 [Cell 7]
   rate = (B_6 + (-1) * B_7) * Db
3451. Diffusion of B from Cell 6 to Cell 11: Brusselator Variable B in Cell 6 [Cell 6] => Brusselator Variable B in Cell 11 [Cell 11]
   rate = (B_6 + (-1) * B_11) * Db
3452. Diffusion of B from Cell 6 to Cell 12: Brusselator Variable B in Cell 6 [Cell 6] => Brusselator Variable B in Cell 12 [Cell 12]
   rate = (B_6 + (-1) * B_12) * Db
3453. Diffusion of B from Cell 6 to Cell 22: Brusselator Variable B in Cell 6 [Cell 6] => Brusselator Variable B in Cell 22 [Cell 22]
   rate = (B_6 + (-1) * B_22) * Db
3454. Diffusion of B from Cell 7 to Cell 8: Brusselator Variable B in Cell 7 [Cell 7] => Brusselator Variable B in Cell 8 [Cell 8]
   rate = (B_7 + (-1) * B_8) * Db
3455. Diffusion of B from Cell 7 to Cell 11: Brusselator Variable B in Cell 7 [Cell 7] => Brusselator Variable B in Cell 11 [Cell 11]
   rate = (B_7 + (-1) * B_11) * Db
3456. Diffusion of B from Cell 7 to Cell 13: Brusselator Variable B in Cell 7 [Cell 7] => Brusselator Variable B in Cell 13 [Cell 13]
   rate = (B_7 + (-1) * B_13) * Db
3457. Diffusion of B from Cell 8 to Cell 13: Brusselator Variable B in Cell 8 [Cell 8] => Brusselator Variable B in Cell 13 [Cell 13]
   rate = (B_8 + (-1) * B_13) * Db
3458. Diffusion of B from Cell 8 to Cell 14: Brusselator Variable B in Cell 8 [Cell 8] => Brusselator Variable B in Cell 14 [Cell 14]
   rate = (B_8 + (-1) * B_14) * Db
3459. Diffusion of B from Cell 8 to Cell 17: Brusselator Variable B in Cell 8 [Cell 8] => Brusselator Variable B in Cell 17 [Cell 17]
   rate = (B_8 + (-1) * B_17) * Db
3460. Diffusion of B from Cell 9 to Cell 10: Brusselator Variable B in Cell 9 [Cell 9] => Brusselator Variable B in Cell 10 [Cell 10]
   rate = (B_9 + (-1) * B_10) * Db
3461. Diffusion of B from Cell 9 to Cell 14: Brusselator Variable B in Cell 9 [Cell 9] => Brusselator Variable B in Cell 14 [Cell 14]
   rate = (B_9 + (-1) * B_14) * Db
3462. Diffusion of B from Cell 9 to Cell 18: Brusselator Variable B in Cell 9 [Cell 9] => Brusselator Variable B in Cell 18 [Cell 18]
   rate = (B_9 + (-1) * B_18) * Db
3463. Diffusion of B from Cell 9 to Cell 27: Brusselator Variable B in Cell 9 [Cell 9] => Brusselator Variable B in Cell 27 [Cell 27]
   rate = (B_9 + (-1) * B_27) * Db
3464. Diffusion of B from Cell 10 to Cell 18: Brusselator Variable B in Cell 10 [Cell 10] => Brusselator Variable B in Cell 18 [Cell 18]
   rate = (B_10 + (-1) * B_18) * Db
3465. Diffusion of B from Cell 10 to Cell 19: Brusselator Variable B in Cell 10 [Cell 10] => Brusselator Variable B in Cell 19 [Cell 19]
   rate = (B_10 + (-1) * B_19) * Db
3466. Diffusion of B from Cell 10 to Cell 28: Brusselator Variable B in Cell 10 [Cell 10] => Brusselator Variable B in Cell 28 [Cell 28]
   rate = (B_10 + (-1) * B_28) * Db
3467. Diffusion of B from Cell 11 to Cell 13: Brusselator Variable B in Cell 11 [Cell 11] => Brusselator Variable B in Cell 13 [Cell 13]
   rate = (B_11 + (-1) * B_13) * Db
3468. Diffusion of B from Cell 11 to Cell 22: Brusselator Variable B in Cell 11 [Cell 11] => Brusselator Variable B in Cell 22 [Cell 22]
   rate = (B_11 + (-1) * B_22) * Db